Organism: Citrobacter koseri (strain ATCC BAA-895 / CDC 4225-83 / SGSC4696)

Member: Cyclic pyranopterin monophosphate synthase, gene moaC (CKO_02343), UniProt A8AJ02, EC 4.6.1.17
  (8S)-3',8-cyclo-7,8-dihydroguanosine 5'-triphosphate = cyclic pyranopterin phosphate + diphosphate [RHEA:49580]
  Function: Catalyzes the conversion of (8S)-3',8-cyclo-7,8-dihydroguanosine 5'-triphosphate to cyclic pyranopterin monophosphate (cPMP).
  Evidence for the pathway: by sequence model

Pathway: molybdopterin biosynthesis (cofactor biosynthesis) in Citrobacter koseri (strain ATCC BAA-895 / CDC 4225-83 / SGSC4696).
